Organism: Homo sapiens
Source: HPMR, subclass

Members (2):
TNFRSF1A, TNFRSF25

Category: TR12 (TNF/NGF)